Ubiquinone biosynthesis in Rickettsia canadensis (strain McKiel)

Class: Cofactor biosynthesis

Member: Ubiquinone/menaquinone biosynthesis C-methyltransferase UbiE, gene ubiE (A1E_04510), UniProt A8EZP4, EC 2.1.1.163, 2.1.1.201
  a 2-demethylmenaquinol + S-adenosyl-L-methionine = a menaquinol + S-adenosyl-L-homocysteine + H(+) [RHEA:42640]
  a 2-methoxy-6-(all-trans-polyprenyl)benzene-1,4-diol + S-adenosyl-L-methionine = a 5-methoxy-2-methyl-3-(all-trans-polyprenyl)benzene-1,4-diol + S-adenosyl-L-homocysteine + H(+) [RHEA:28286]
  Function: Methyltransferase required for the conversion of demethylmenaquinol (DMKH2) to menaquinol (MKH2) and the conversion of 2-polyprenyl-6-methoxy-1,4-benzoquinol (DDMQH2) to 2-polyprenyl-3-methyl-6-methoxy-1,4-benzoquinol (DMQH2).
  Evidence for the pathway: by sequence model
Member: Ubiquinone biosynthesis O-methyltransferase, gene ubiG (A1E_01640), UniProt A8EY40, EC 2.1.1.222, 2.1.1.64
  a 3-demethylubiquinol + S-adenosyl-L-methionine = a ubiquinol + S-adenosyl-L-homocysteine + H(+) [RHEA:44380]
  a 3-(all-trans-polyprenyl)benzene-1,2-diol + S-adenosyl-L-methionine = a 2-methoxy-6-(all-trans-polyprenyl)phenol + S-adenosyl-L-homocysteine + H(+) [RHEA:31411]
  Evidence for the pathway: by sequence model
